MNXR157677: Galactolipid galactosyltransferase(14:0/16:0)

Reaction: 1,2-Diacyl-sn-glycerol(20:5(5Z,8Z,11Z,14Z,17Z)/16:1(9Z)) + Digalactosyl-diacylglycerol(14:0/16:0) = 1,2-Diacyl-3-O-galactosyl-sn-glycerol(14:0/16:0) + 1,2-Diacyl-3-O-galactosyl-sn-glycerol(20:5(5Z,8Z,11Z,14Z,17Z)/16:1(9Z))
Not balanced or not checked.
Compounds:
- 1,2-Diacyl-sn-glycerol(20:5(5Z,8Z,11Z,14Z,17Z)/16:1(9Z)) (MNXM1091564; biggM:12dgr205n31619Z)
- Digalactosyl-diacylglycerol(14:0/16:0) (MNXM1092838; biggM:dgdg140160)
- 1,2-Diacyl-3-O-galactosyl-sn-glycerol(14:0/16:0) (MNXM1093362; biggM:mgdg140160)
- 1,2-Diacyl-3-O-galactosyl-sn-glycerol(20:5(5Z,8Z,11Z,14Z,17Z)/16:1(9Z)) (MNXM1093378; biggM:mgdg205n31619Z)

The same reaction in each source database:
- BiGG GGGT_MYRS_PALM_2_c (Galactolipid galactosyltransferase(14:0/16:0)): 1,2-Diacyl-sn-glycerol(20:5(5Z,8Z,11Z,14Z,17Z)/16:1(9Z)) + Digalactosyl-diacylglycerol(14:0/16:0) = 1,2-Diacyl-3-O-galactosyl-sn-glycerol(20:5(5Z,8Z,11Z,14Z,17Z)/16:1(9Z)) + 1,2-Diacyl-3-O-galactosyl-sn-glycerol(14:0/16:0)
